Organism: Mus musculus
Source: miRTarBase
Content: experimentally tested microRNA to target interactions; genes are those of the organism named

Weak evidence from HITS-CLIP聽, PMID 24038734 (8):
- Asah2 (N-acylsphingosine amidohydrolase 2)
- Klf6 (Kruppel-like transcription factor 6)
- Map4 (microtubule-associated protein 4)
- Nanos1 (nanos C2HC-type zinc finger 1)
- Rgs4 (regulator of G-protein signaling 4)
- Rnf152 (ring finger protein 152)
- Thbs1 (thrombospondin 1)
- Zdhhc22 (zinc finger, DHHC-type containing 22)

microRNA: hsa-miR-377-3p
